# Etafenone hydrochloride (JAN)
KEGG drug D01440

## Properties
  Formula: C21H27NO2. HCl
  Exact mass: 361.1809
  Mol weight: 361.90

## Efficacy
  Antiarrhythmic, Vasodilator

## Classification
  Anatomical Therapeutic Chemical (ATC) classification > C CARDIOVASCULAR SYSTEM > C01 CARDIAC THERAPY > C01D VASODILATORS USED IN CARDIAC DISEASES > C01DX Other vasodilators used in cardiac diseases > C01DX07 Etafenone

## Comment
  Propafenone derivative
  Same as: C12886
  ATC code: C01DX07
  Chemical structure group: DG00235

## Cross-references
  CAS: 2192-21-4
  PubChem: 7848503
  LigandBox: D01440
  NIKKAJI: J300.839H
